Compound: Aromoline
KEGG compound C06514

## Properties
  Formula: C36H38N2O6
  Exact mass: 594.2730
  Mol weight: 594.69

## Cross-references
  PubChem: 8745
  ChEBI: 2842
  KNApSAcK: C00001811 C00026063
  NIKKAJI: J22.557F
